Pathway figure: Simplified schematic presentation of the TSH-TSHR axis in bone remodeling via G proteins signalling cascades in (A) WT TSHR bone cells and (B) in TSHR rs1991517 Asp727 cells
Paper: G-protein coupled receptors synergy in bone health: new avenues for osteoporosis detection and in vitro modeling. Julia V. Sopova, et al. Front Endocrinol (Lausanne). 2025 Nov 27;16(NA). PMC12695586, F3

Caption: Simplified schematic presentation of the TSH-TSHR axis in bone remodeling via G proteins signalling cascades in (A) WT TSHR bone cells and (B) in TSHR rs1991517 Asp727 cells. (A) TSHR coupling to Gαs-cAMP-PKA signal transduction (red arrows) is considered to be a major pathway for osteoblasts differentiation and activity. TSHR is predominantly internalized by β-arrestin2, but β-arrestin1 signalling initiates both TSHR desensitization/internalization and MAPK activation, positively regulating osteoblast differentiation, supporting bone formation. Gαi signalling leads to phosphorylation of p38 MAPK and osteopontin (OPN) upregulation. High level of TSH activate Gαq/11-PKC-ERK1/2 signalling cascade supporting osteoblasts maturation. In addition, Gαq/11activates PLC, that cleaves PIP2 into DAG and Ca2+. Increased cytosolic Ca2+ promotes PKC translocation to the membrane and subsequent activation by DAG. In osteoclasts, Gαs-cAMP-PKA signalling inhibit osteoclastogenesis. Further explanation is given in a text. (B) Impaired Gαq/11 and Gαi2 signalling in osteoblasts leads to inhibition of RUNX2 and Osterix expression causing suppressed osteoblasts differentiation, while Gαs-cAMP-PKA signalling cascade supports osteoclasts activity and increases bone resorption. Solid arrows represent facilitatory cascades. AC, adenylate cyclase: cAMP, cyclic AMP; IP3, inositol (1, 4, 5)-triphosphate; PLC, phospholipase C, DAG, diacylglycerol; CREB, cAMP response element-binding protein; NF-kB, Nuclear factor kappa B. Created with BioRender
